Proteins released by P. falciparum gametocytes upon induction

Organism: Plasmodium falciparum 3D7
Source: Malaria Parasite Metabolic Pathways (MPMP)

Category: Genetic Information Processing > Gametocytogenesis

Proteins in the map:
- PF3D7_0108000
- PF3D7_0109100: LCCL domain-containing protein
- PF3D7_0109400: tubulin-specific chaperone a, putative
- PF3D7_0114000
- PF3D7_0114300
- PF3D7_0209000: 6-cysteine protein p230
- PF3D7_0215000: acyl-CoA synthetase
- PF3D7_0303900: phosphatidylethanolamine-binding protein, putative
- PF3D7_0308200: T-complex protein 1 subunit eta
- PF3D7_0317000: proteasome subunit alpha type-3, putative
- PF3D7_0320300
- PF3D7_0322000: peptidyl-prolyl cis-trans isomerase
- PF3D7_0406100: V-type proton ATPase subunit B
- PF3D7_0406200: parasitophorous vacuole membrane protein s16; sexual stage-specific protein s16
- PF3D7_0422300
- PF3D7_0504600: 2-oxoisovalerate dehydrogenase subunit beta, mitochondrial, putative
- PF3D7_0511800: inositol-3-phosphate synthase
- PF3D7_0512600: ras-related protein Rab-1B
- PF3D7_0513000: conserved Plasmodium protein, unknown function
- PF3D7_0513300
- PF3D7_0513700: secreted ookinete protein, putative 6-cysteine protein
- PF3D7_0518300: proteasome subunit beta type-1, putative
- PF3D7_0524000
- PF3D7_0608500: proteasome subunit alpha type-2, putative
- PF3D7_0608700: T-complex protein 1 subunit zeta
- PF3D7_0608800: ornithine aminotransferase
- PF3D7_0610800
- PF3D7_0617800: histone H2A
- PF3D7_0618500: malate dehydrogenase
- PF3D7_0619400: cell division cycle protein 48 homologue, putative
- PF3D7_0621200: pyridoxine biosynthesis protein PDX1
- PF3D7_0624000: hexokinase
- PF3D7_0626700: ATPase, putative
- PF3D7_0626800: pyruvate kinase
- PF3D7_0627500: protein DJ-1
- PF3D7_0627700: transportin
- PF3D7_0708400: heat shock protein 90
- PF3D7_0708800
- PF3D7_0716800: eukaryotic translation initiation factor 3 subunit I, putative
- PF3D7_0721700: secreted ookinete protein, putative
- PF3D7_0727400: proteasome subunit alpha type-5, putative
- PF3D7_0808200: plasmepsin X
- PF3D7_0814900: superoxide dismutase [Fe]
- PF3D7_0818200: 14-3-3 protein
- PF3D7_0818900: PfHsp70-1
- PF3D7_0826700: receptor for activated c kinase
- PF3D7_0827900: protein disulfide isomerase
- PF3D7_0828800: GPI-anchored micronemal antigen
- PF3D7_0831700: PfHsp70-x
- PF3D7_0903200
- PF3D7_0903700: alpha tubulin 1
- PF3D7_0910100: exportin-T
- PF3D7_0911900: inhibitor of cysteine proteases falstatin
- PF3D7_0915400: ATP-dependent 6-phosphofructokinase
- PF3D7_0917900: PfHsp70-2
- PF3D7_0919000: nucleosome assembly protein
- PF3D7_0922500: phosphoglycerate kinase
- PF3D7_0922600: glutamine synthetase, putative
- PF3D7_0932200: profilin
- PF3D7_0932300: M18 aspartyl aminopeptidase
- PF3D7_0936600: Plasmodium exported protein (PHISTc), unknown function gametocyte exported protein 5
- PF3D7_1008700: tubulin beta chain
- PF3D7_1011400: proteasome subunit beta type-5
- PF3D7_1012400: hypoxanthine-guanine phosphoribosyltransferase
- PF3D7_1015900: enolase
- PF3D7_1021600: deoxyribose-phosphate aldolase, putative
- PF3D7_1024800: exported protein 3
- PF3D7_1029600: adenosine deaminase
- PF3D7_1034900
- PF3D7_1038400: gametocyte-specific protein
- PF3D7_1102500: gametocyte exported protein 2 Plasmodium exported protein (PHISTb), unknown function
- PF3D7_1108600: endoplasmic reticulum-resident calcium binding protein
- PF3D7_1113700: glyoxalase I
- PF3D7_1115600: peptidyl-prolyl cis-trans isomerase
- PF3D7_1120100: phosphoglycerate mutase, putative
- PF3D7_1121800
- PF3D7_1126000: threonine--tRNA ligase
- PF3D7_1127100: deoxyuridine 5'-triphosphate nucleotidohydrolase dUTP pyrophosphatase
- PF3D7_1132200: T-complex protein 1 subunit alpha
- PF3D7_1136900: subtilisin-like protease 2
- PF3D7_1148700: Plasmodium exported protein (PHISTc), unknown function gametocyte exported protein 12
- PF3D7_1149100: Plasmodium exported protein, unknown function
- PF3D7_1203700: nucleosome assembly protein
- PF3D7_1205600: tetratricopeptide repeat protein, putative
- PF3D7_1205700: targeted glyoxalase II
- PF3D7_1216500: male development gene 1
- PF3D7_1219100: clathrin heavy chain, putative
- PF3D7_1219900: ribulose-phosphate 3-epimerase, putative
- PF3D7_1222300: endoplasmin, putative
- PF3D7_1226300: haloacid dehalogenase-like hydrolase, putative
- PF3D7_1235600: serine hydroxymethyltransferase
- PF3D7_1235700: ATP synthase subunit beta, mitochondrial
- PF3D7_1242800: rab specific GDP dissociation inhibitor
- PF3D7_1246200: actin I
- PF3D7_1247800: dipeptidyl aminopeptidase 2
- PF3D7_1250100: osmiophilic body protein g377
- PF3D7_1253000: gametocyte exported protein 1 gametocyte erythrocyte cytosolic protein
- PF3D7_1302100: gamete antigen 27/25
- PF3D7_1311800: M1-family alanyl aminopeptidase
- PF3D7_1312600: 2-oxoisovalerate dehydrogenase subunit alpha, mitochondrial, putative
- PF3D7_1324900: L-lactate dehydrogenase
- PF3D7_1325200: lactate dehydrogenase
- PF3D7_1332900: isoleucine--tRNA ligase, putative
- PF3D7_1342100: aconitate hydratase
- PF3D7_1344200: PfHsp70-y
- PF3D7_1346100: protein transport protein SEC61 subunit alpha
- PF3D7_1349200: glutamate--tRNA ligase, putative
- PF3D7_1353800: proteasome subunit alpha type-4, putative
- PF3D7_1353900: proteasome subunit alpha type-7, putative
- PF3D7_1357000: elongation factor 1-alpha
- PF3D7_1360800: falcilysin
- PF3D7_1361800: glideosome-associated connector
- PF3D7_1403900: serine/threonine protein phosphatase cpped1
- PF3D7_1405600: ribonucleoside-diphosphate reductase small chain, putative
- PF3D7_1407000: LCCL domain-containing protein
- PF3D7_1407800: plasmepsin IV
- PF3D7_1412500: actin II
- PF3D7_1416500: NADP-specific glutamate dehydrogenase
- PF3D7_1419800: glutathione reductase
- PF3D7_1420400: glycine--tRNA ligase
- PF3D7_1427900: leucine-rich repeat protein
- PF3D7_1437200: ribonucleoside-diphosphate reductase large subunit, putative
- PF3D7_1438900: thioredoxin peroxidase 1
- PF3D7_1439900: triosephosphate isomerase
- PF3D7_1444800: fructose-bisphosphate aldolase
- PF3D7_1446200: M17 leucyl aminopeptidase
- PF3D7_1449000: gamete egress and sporozoite traversal protein, putative
- PF3D7_1451100: elongation factor 2
- PF3D7_1451600: LCCL domain-containing protein
- PF3D7_1454400: aminopeptidase P
- PF3D7_1454700: 6-phosphogluconate dehydrogenase, decarboxylating, putative
- PF3D7_1455800: LCCL domain-containing protein
- PF3D7_1462800: glyceraldehyde-3-phosphate dehydrogenase
- PF3D7_1468700
- PF3D7_1470900: proteasome subunit beta type-2, putative
- PF3D7_1472900: dihydroorotase, putative
- PF3D7_1474800: proteasome subunit alpha type-1, putative
- PF3D7_1475500: LCCL domain-containing protein
